4-aminobutyrate degradation I

Organism: Homo sapiens
Source: HumanCyc (Pathway Commons 12) PWY-6535

General Background 4-aminobutanoate (GABA) is the major inhibitory neurotransmitter in the mammalian brain. It is produced by the cytosolic enzyme glutamate decarboxylase. The most common path for GABA degradation involves transamination to succinate semialdehyde, followed by oxidation to succinate. Diiferent variants of both enzymes are known. The amino-group acceptor for the transamination is 2-oxoglutarate (e.g. in mammalian brain (PMID 13044808)). The action of glutamate decarboxylase, γ-aminobutyrate aminotransferase and succinate semialdehyde dehydrogenase, combined, defines a short pathway known as the GABA shunt, since it can channel glutamate into the the tca, bypassing two steps of that cycle. About This Pathway This variant of the pathway includes a 2-oxoglutarate-dependent 4-aminobutyrate transaminase and an NAD+-dependent dehydrogenase. The transaminase in brain utilizes 2-oxoglutarate ( (PMID 13044808)). Regarding the hydrogenase, a NAD-specific variant have been studied (PMID 3190233).
References, PMID: 4550821

Steps in order:

(1) 2-oxoglutarate + 4-aminobutanoate → L-glutamate + succinate semialdehyde
4-aminobutanoate + 2-oxoglutarate -> succinate semialdehyde + glt
Location: cytosol
Catalysed by: GABA-T (ABAT) [mitochondrial matrix] | GABA-T with cofactor pyridoxal-P; inhibited by vigabatrin (EC 2.6.1.19)
Where:
  GABA-T = complex of 2 GABA-T (ABAT)
References, PMID: 7851425
Next: step 2

(2) succinate semialdehyde + NAD+ + H2O → succinate + NADH + 2 H+
succinate semialdehyde + H2O + NAD+ -> NADH + 2 H+ + succinate
Location: cytosol
Catalysed by: NAD-dependent succinate semialdehyde dehydrogenase; activated by glutarate semialdehyde; inhibited by disulfiram; inhibited by Cu2+; inhibited by Hg2+; inhibited by 4-hydroxybenzaldehyde; inhibited by Cd2+; inhibited by Zn2+; inhibited by Cr3+; inhibited by 3-hydroxybenzaldehyde | Succinate-semialdehyde dehydrogenase, mitochondrial (ALDH5A1) [mitochondrion] (EC 1.2.1.24)
Where:
  NAD-dependent succinate semialdehyde dehydrogenase = complex of 4 Succinate-semialdehyde dehydrogenase, mitochondrial (ALDH5A1)
  Hg2+ = mercury(2+)
  Cr3+ = chromium(3+)
References, PMID: 3190233, 1426531

Members (2): ABAT, ALDH5A1